Type: complex
Organism: Homo sapiens

Curated causal relations that act on it:
1. FN1 (Fibronectin) is a component of [this complex].
  Evidence (PMID 23290138): We found that binding of ECM glycoprotein Fibronectin (FN) to Sdc4 stimulates the ability of Wnt7a to induce the symmetric expansion of satellite stem cells
2. SDC4 (Syndecan-4) is a component of [this complex].
  Evidence (PMID 23290138): We found that binding of ECM glycoprotein Fibronectin (FN) to Sdc4 stimulates the ability of Wnt7a to induce the symmetric expansion of satellite stem cells

Regulated entity: FN1/SDC4
Identifier: SIGNOR-C210
Members: FN1, SDC4